NDUFS5 (NADH dehydrogenase (ubiquinone) Fe-S protein 5, 15kDa (NADH-coenzyme Q reductase))
Signalling relations curated in SPIKE. Organism: Homo sapiens.

- Member of: IP sub-complex (complex)